iRC1080: Phenylalanine, tyrosine and tryptophan biosynthesis
Organism: Chlamydomonas reinhardtii
27 reactions and 24 genes.

reaction | equation | compartment | EC | gene rule | PMID
Tryptophanyl-tRNA synthetase | ATP + TRNA(Trp) + L-Tryptophan → AMP + Diphosphate + L-Tryptophanyl-tRNA(Trp) | cytosol | 6.1.1.2 | CRv4_Au5_s12_g3513_t1 or CRv4_Au5_s56_g12345_t1 | -
3-deoxy-7-phosphoheptulonate synthase | D-Erythrose 4-phosphate + H2O + Phosphoenolpyruvate → 2-Dehydro-3-deoxy-D-arabino-heptonate 7-phosphate + Phosphate | chloroplast | 2.5.1.54 | CRv4_Au5_s17_g7580_t1 | -
3-dehydroquinate synthase | 2-Dehydro-3-deoxy-D-arabino-heptonate 7-phosphate → 3-Dehydroquinate + Phosphate | chloroplast | 4.2.3.4 | CRv4_Au5_s8_g14841_t1 | -
3-deydroquinate dehydratase | 3-Dehydroquinate ⇌ 3-Dehydroshikimate + H2O | chloroplast | 4.2.1.10 | CRv4_Au5_s8_g15066_t1 | -
Shikimate dehydrogenase | 3-Dehydroshikimate + H+ + Nicotinamide adenine dinucleotide phosphate - reduced ⇌ Nicotinamide adenine dinucleotide phosphate + Shikimate | chloroplast | 1.1.1.25, 1.1.1.282 | CRv4_Au5_s8_g15066_t1 | -
Shikimate kinase | ATP + Shikimate → ADP + H+ + Shikimate 5-phosphate | chloroplast | 2.7.1.71 | CRv4_Au5_s10_g373_t1 or CRv4_Au5_s16_g6257_t1 | -
3-phosphoshikimate 1-carboxyvinyltransferase | Phosphoenolpyruvate + Shikimate 5-phosphate ⇌ 5-O-(1-Carboxyvinyl)-3-phosphoshikimate + Phosphate | chloroplast | 2.5.1.19 | CRv4_Au5_s3_g10772_t1 | -
Chorismate synthase | 5-O-(1-Carboxyvinyl)-3-phosphoshikimate → Chorismate + Phosphate | chloroplast | 4.2.3.5 | CRv4_Au5_s1_g2164_t1 | -
Anthrnailate synthase | Chorismate + L-Glutamine → Anthranilate + L-Glutamate + H+ + Pyruvate | chloroplast | 4.1.3.27 | CRv4_Au5_s14_g5467_t1 | -
N-(5-Phospho-D-ribosyl)anthranilate:pyrophosphate phosphoribosyl-transferase | Anthranilate + 5-Phospho-alpha-D-ribose 1-diphosphate → H+ + Diphosphate + N-(5-Phospho-D-ribosyl)anthranilate | chloroplast | 2.4.2.18 | CRv4_Au5_s10_g233_t1 | -
Phosphoribosylanthranilate isomerase | N-(5-Phospho-D-ribosyl)anthranilate ⇌ 1-(2-Carboxyphenylamino)-1-deoxy-D-ribulose 5-phosphate | chloroplast | 5.3.1.24 | CRv4_Au5_s12_g3447_t1 | -
Indole-3-glycerol-phosphate synthase | 1-(2-Carboxyphenylamino)-1-deoxy-D-ribulose 5-phosphate + H+ → C'-(3-Indolyl)-glycerol 3-phosphate + CO2 + H2O | chloroplast | 4.1.1.48 | CRv4_Au5_s13_g5106_t1 | -
D-glyceraldehyde-3-phosphate lyase | C'-(3-Indolyl)-glycerol 3-phosphate → Glyceraldehyde 3-phosphate + Indole | chloroplast | 4.1.2.8, 4.2.1.20 | CRv4_Au5_s12_g3638_t1 and CRv4_Au5_s3_g10384_t1 | -
L-serine hydro-lyase (adding indole; L-tryptophan-forming), chloroplast | Indole + L-Serine → H2O + L-Tryptophan | chloroplast | 4.2.1.122, 4.2.1.20 | CRv4_Au5_s12_g3638_t1 and CRv4_Au5_s3_g10384_t1 | -
L-serine hydrolyase | C'-(3-Indolyl)-glycerol 3-phosphate + L-Serine → Glyceraldehyde 3-phosphate + H2O + L-Tryptophan | chloroplast | 4.2.1.20 | CRv4_Au5_s12_g3638_t1 and CRv4_Au5_s3_g10384_t1 | -
Tyrosine transaminase, chloroplast | 3-(4-Hydroxyphenyl)pyruvate + L-Glutamate ⇌ 2-Oxoglutarate + L-Tyrosine | chloroplast | 2.6.1.57, 2.6.1.5, 2.6.1.9, 2.6.1.1 | CRv4_Au5_s1_g2264_t1 or CRv4_Au5_s2_g8757_t1 or CRv4_Au5_s2_g9246_t1 | -
L-Phenylalanine:2-oxoglutarate aminotransferase, chloroplast | L-Glutamate + Phenylpyruvate ⇌ 2-Oxoglutarate + L-Phenylalanine | chloroplast | 2.6.1.57, 2.6.1.5, 2.6.1.9, 2.6.1.1 | CRv4_Au5_s1_g2264_t1 or CRv4_Au5_s2_g8757_t1 or CRv4_Au5_s2_g9246_t1 | -
Anthranilate synthase, ammonia | Chorismate + Ammonium → Anthranilate + H2O + H+ + Pyruvate | chloroplast | 4.1.3.27 | CRv4_Au5_s14_g5467_t1 | -
Chorismate mutase | Chorismate ⇌ Prephenate | chloroplast | 5.4.99.5 | CRv4_Au5_s3_g10259_t1 | -
Prephenate:NAD+ oxidoreductase(decarboxylating) | Nicotinamide adenine dinucleotide + Prephenate → 3-(4-Hydroxyphenyl)pyruvate + CO2 + Nicotinamide adenine dinucleotide - reduced | chloroplast | 1.3.1.12 | - | -
Phenylalanyl tRNA synthetase  mitochondrial | ATP + L-Phenylalanine + TRNA(Phe) → AMP + L-Phenylalanyl-tRNA(Phe) + Diphosphate | mitochondria | 6.1.1.20 | CRv4_Au5_s2_g8398_t1 | -
Prephenate dehydratase | H+ + Prephenate → CO2 + H2O + Phenylpyruvate | cytosol | 4.2.1.91, 4.2.1.51 | CRv4_Au5_s6_g12632_t1 | -
Phenylalanine transaminase | 2-Oxoglutarate + L-Phenylalanine ⇌ L-Glutamate + Phenylpyruvate | cytosol | 2.6.1.57, 2.6.1.5, 2.6.1.9, 2.6.1.1 | CRv4_Au5_s1_g2264_t1 or CRv4_Au5_s2_g8757_t1 or CRv4_Au5_s2_g9246_t1 | -
Tyrosine transaminase  irreversible | 3-(4-Hydroxyphenyl)pyruvate + L-Glutamate ⇌ 2-Oxoglutarate + L-Tyrosine | cytosol | 2.6.1.57, 2.6.1.5, 2.6.1.9, 2.6.1.1 | CRv4_Au5_s1_g2264_t1 or CRv4_Au5_s2_g8757_t1 or CRv4_Au5_s2_g9246_t1 | -
Tyrosyl-tRNA synthetase | ATP + TRNA(Tyr) + L-Tyrosine → AMP + Diphosphate + L-Tyrosyl-tRNA(Tyr) | cytosol | 6.1.1.1 | CRv4_Au5_s1_g2163_t1 or CRv4_Au5_s13_g5180_t1 | -
Tyrosine transaminase  irreversible  mitochondrial | 3-(4-Hydroxyphenyl)pyruvate + L-Glutamate ⇌ 2-Oxoglutarate + L-Tyrosine | mitochondria | 2.6.1.57, 2.6.1.5, 2.6.1.9, 2.6.1.1 | CRv4_Au5_s1_g2264_t1 or CRv4_Au5_s2_g8757_t1 or CRv4_Au5_s2_g9246_t1 or CRv4_Au5_s6_g12556_t1 | -
L-Phenylalanine:2-oxoglutarate aminotransferase, mitochondria | 2-Oxoglutarate + L-Phenylalanine ⇌ L-Glutamate + Phenylpyruvate | mitochondria | 2.6.1.57, 2.6.1.5, 2.6.1.9, 2.6.1.1 | CRv4_Au5_s1_g2264_t1 or CRv4_Au5_s2_g8757_t1 or CRv4_Au5_s2_g9246_t1 or CRv4_Au5_s6_g12556_t1 | -

Genes: CRv4_Au5_s12_g3513_t1, CRv4_Au5_s56_g12345_t1, CRv4_Au5_s1_g2264_t1, CRv4_Au5_s2_g8757_t1, CRv4_Au5_s2_g9246_t1, CRv4_Au5_s6_g12556_t1, CRv4_Au5_s1_g2163_t1, CRv4_Au5_s13_g5180_t1, CRv4_Au5_s10_g233_t1, CRv4_Au5_s14_g5467_t1, CRv4_Au5_s3_g10259_t1, CRv4_Au5_s1_g2164_t1, CRv4_Au5_s8_g14841_t1, CRv4_Au5_s17_g7580_t1, CRv4_Au5_s8_g15066_t1, CRv4_Au5_s12_g3638_t1, CRv4_Au5_s3_g10384_t1, CRv4_Au5_s13_g5106_t1, CRv4_Au5_s2_g8398_t1, CRv4_Au5_s6_g12632_t1, CRv4_Au5_s12_g3447_t1, CRv4_Au5_s3_g10772_t1, CRv4_Au5_s10_g373_t1, CRv4_Au5_s16_g6257_t1